Metabolic reprogramming of glucose metabolism in UC
Role of Bladder Cancer Metabolic Reprogramming in the Effectiveness of Immunotherapy. Mathijs P. Scholtes, et al. Cancers (Basel). 2021 Jan;13(2):288. PMC7830378, F1

Metabolic reprogramming of glucose metabolism in UC. Oxygen-dependent hypoxia-inducible factor 1 alpha (HIF-1α) and oxygen-independent PI3K/AKT/mTOR and PPARy signaling (yellow boxes) drive metabolic reprogramming in UC by controlling the activity of rate-limiting enzymes (blue boxes) or transporters. Numbers (orange boxes) indicate which gene drives activation of particular rate-limiting enzymes or transporters. Glucose is imported into the cell by glucose transporters (GLUT) 1 and 3. Glycolysis starts with phosphorylation of glucose by hexokinase (HK) to glucose-6-phosphate, preventing glucose from diffusing outside the cell. Glucose-6-phosphate can be dehydrogenated by glucose-6-phosphate dehydrogenase (G6PD) to enter the pentose phosphate cycle (PPP) to produce pentoses like ribose-5-phosphate required for the synthesis of nucleotides and NADPH, which is necessary for reductive processes such as lipid biosynthesis. If glucose-6-phosphate is not oxidized by G6PD, glucose-6-phosphate is isomerized by phosphoglucose isomerase/phosphoglucoisomerase (PGI) to fructose-6-phosphate. Next, phosphofructokinase (PFK) catalyzes the phosphorylation of fructose-6-phosphate to fructose-1,6-biphosphate, which irreversibly channels the glucose-derived metabolite into the glycolytic pathway towards phosphoenolpyruvate. At the end of the glycolytic pathway, pyruvate kinase (PK) catalyzes the dephosphorylation of phosphoenolpyruvate (PEP) to produce one pyruvate and one ATP molecule. Pyruvate is then metabolized into lactate-by-lactate dehydrogenase (LDH). Lactate is transported outside the cell by monocarboxylate transporters (MCT) 1 and 2, which leads to an increased concentration of extracellular lactate and an acidified tumor micro-environment. Pyruvate can also be metabolized into acetyl coenzyme A (acetyl-CoA), which participates in the tricarboxylic acid (TCA) cycle inside mitochondria to give rise to ATP and intermediary metabolites that are required for lipid and amino acid biogenesis.
